protein N-glycosylation initial phase (eukaryotic)

Source: MetaCyc pathway diagram

Processes:
1. a dolichyl phosphate + UDP-N-acetyl-α-D-glucosamine => UMP + N-acetyl-α-D-glucosaminyl-diphosphodolichol
   catalysed by: YBR243C [endoplasmic reticulum] (needs or is activated by Mg2+ [endoplasmic reticulum]) (inhibited by a tunicamycin [endoplasmic reticulum], UDP [endoplasmic reticulum], UMP [endoplasmic reticulum])
2. N-acetyl-α-D-glucosaminyl-diphosphodolichol + UDP-N-acetyl-α-D-glucosamine => UDP + N-acetyl-β-D-glucosaminyl-(1→4)-N-acetyl-α-D-glucosaminyl-diphosphodolichol + H+
   catalysed by: N-acetylglucosaminyldiphosphodolichol N-acetylglucosaminyltransferase (YGL047W, YBR070C) (needs or is activated by Ca2+ [endoplasmic reticulum membrane], Mg2+ [endoplasmic reticulum membrane]) (inhibited by UDP [endoplasmic reticulum membrane])
3. GDP-α-D-mannose + N-acetyl-β-D-glucosaminyl-(1→4)-N-acetyl-α-D-glucosaminyl-diphosphodolichol => GDP + H+ + β-D-Man-(1→4)-β-D-GlcNAc-(1→4)-α-D-GlcNAc-diphosphodolichol
   catalysed by: YBR110W [endoplasmic reticulum] (needs or is activated by Mg2+ [endoplasmic reticulum]) (inhibited by GDP [endoplasmic reticulum], GMP [endoplasmic reticulum])
4. GDP-α-D-mannose + β-D-Man-(1→4)-β-D-GlcNAc-(1→4)-α-D-GlcNAc-diphosphodolichol => GDP + α-D-Man-(1→3)-β-D-Man-(1→4)-β-D-GlcNAc-(1→4)-α-D-GlcNAc-diphosphodolichol + H+
   catalysed by: YGL065C [endoplasmic reticulum]
5. α-D-Man-(1→3)-β-D-Man-(1→4)-β-D-GlcNAc-(1→4)-α-D-GlcNAc-diphosphodolichol + GDP-α-D-mannose => GDP + H+ + α-D-Man-(1→3)-[α-D-Man-(1→6)]-α-D-Man-(1→4)-β-D-GlcNAc-(1→4)-α-D-GlcNAc-diphosphodolichol
   catalysed by: YGL065C [endoplasmic reticulum]
6. 2 GDP-α-D-mannose + α-D-Man-(1→3)-[α-D-Man-(1→6)]-α-D-Man-(1→4)-β-D-GlcNAc-(1→4)-α-D-GlcNAc-diphosphodolichol => α-D-Man-(1→2)-α-D-Man-(1→2)-α-D-Man-(1→3)-[α-D-Man-(1→6)]-β-D-Man-(1→4)-β-D-GlcNAc-(1→4)-α-D-GlcNAc-diphosphodolichol + 2 H+ + 2 GDP
   catalysed by: YNL048W [endoplasmic reticulum]
7. α-D-Man-(1→2)-α-D-Man-(1→2)-α-D-Man-(1→3)-[α-D-Man-(1→6)]-β-D-Man-(1→4)-β-D-GlcNAc-(1→4)-α-D-GlcNAc-diphosphodolichol => α-D-Man-(1→2)-α-D-Man-(1→2)-α-D-Man-(1→3)-[α-D-Man-(1→6)]-β-D-Man-(1→4)-β-D-GlcNAc-(1→4)-α-D-GlcNAc-diphosphodolichol [rough endoplasmic reticulum lumen]
8. a dolichyl phosphate + GDP-α-D-mannose => a dolichyl β-D-mannosyl phosphate + GDP
   catalysed by: dolichol phosphate mannose synthase (dolichol phosphate mannose synthase subunit 3, dolichol phosphate mannose synthase subunit 1, dolichol phosphate mannose synthase subunit 2); YPR183W [endoplasmic reticulum] (needs or is activated by Mg2+ [endoplasmic reticulum]) (inhibited by amphomycin [endoplasmic reticulum], N-ethylmaleimide [endoplasmic reticulum]); dolichyl-phosphate β-D-mannosyltransferase (dolichyl-phosphate β-D-mannosyltransferase subunit 2, dolichyl-phosphate β-D-mannosyltransferase subunit 1, dolichyl-phosphate β-D-mannosyltransferase subunit 3)
9. a dolichyl β-D-mannosyl phosphate => a dolichyl β-D-mannosyl phosphate [rough endoplasmic reticulum lumen]
10. α-D-Man-(1→2)-α-D-Man-(1→2)-α-D-Man-(1→3)-[α-D-Man-(1→6)]-β-D-Man-(1→4)-β-D-GlcNAc-(1→4)-α-D-GlcNAc-diphosphodolichol [rough endoplasmic reticulum lumen] + a dolichyl β-D-mannosyl phosphate [rough endoplasmic reticulum lumen] => H+ [rough endoplasmic reticulum lumen] + α-D-Man-(1→2)-α-D-Man-(1→2)-α-D-Man-(1→3)-[α-D-Man-(1→3)-α-D-Man-(1→6)]-β-D-Man-(1→4)-β-D-GlcNAc-(1→4)-α-D-GlcNAc-diphosphodolichol [rough endoplasmic reticulum lumen] + a dolichyl phosphate [rough endoplasmic reticulum lumen]
   catalysed by: YBL082C [endoplasmic reticulum]
11. a dolichyl β-D-mannosyl phosphate [rough endoplasmic reticulum lumen] + α-D-Man-(1→2)-α-D-Man-(1→2)-α-D-Man-(1→3)-[α-D-Man-(1→3)-α-D-Man-(1→6)]-β-D-Man-(1→4)-β-D-GlcNAc-(1→4)-α-D-GlcNAc-diphosphodolichol [rough endoplasmic reticulum lumen] => H+ [rough endoplasmic reticulum lumen] + a dolichyl phosphate [rough endoplasmic reticulum lumen] + α-D-Man-(1→2)-α-D-Man-(1→2)-α-D-Man-(1→3)-[α-D-Man-(1→2)-α-D-Man-(1→3)-α-D-Man-(1→6)]-β-D-Man-(1→4)-β-D-GlcNAc-(1→4)-α-D-GlcNAc-diphosphodolichol [rough endoplasmic reticulum lumen]
   catalysed by: Alg9p [endoplasmic reticulum]
12. a dolichyl β-D-mannosyl phosphate [rough endoplasmic reticulum lumen] + α-D-Man-(1→2)-α-D-Man-(1→2)-α-D-Man-(1→3)-[α-D-Man-(1→2)-α-D-Man-(1→3)-α-D-Man-(1→6)]-β-D-Man-(1→4)-β-D-GlcNAc-(1→4)-α-D-GlcNAc-diphosphodolichol [rough endoplasmic reticulum lumen] => H+ [rough endoplasmic reticulum lumen] + α-D-Man-a-(1→2)-α-D-Man-(1→2)-α-D-Man-(1→3)-[α-D-Man-(1→2)-α-D-Man-(1→3)-[α-D-Man-(1→6)]-α-D-Man-(1→6)]-β-D-Man-(1→4)-β-D-GlcNAc-(1→4)-α-D-GlcNAc-diphosphodolichol [rough endoplasmic reticulum lumen] + a dolichyl phosphate [rough endoplasmic reticulum lumen]
   catalysed by: YNR030W [endoplasmic reticulum]
13. a dolichyl β-D-mannosyl phosphate [rough endoplasmic reticulum lumen] + α-D-Man-a-(1→2)-α-D-Man-(1→2)-α-D-Man-(1→3)-[α-D-Man-(1→2)-α-D-Man-(1→3)-[α-D-Man-(1→6)]-α-D-Man-(1→6)]-β-D-Man-(1→4)-β-D-GlcNAc-(1→4)-α-D-GlcNAc-diphosphodolichol [rough endoplasmic reticulum lumen] => a dolichyl phosphate [rough endoplasmic reticulum lumen] + H+ [rough endoplasmic reticulum lumen] + α-D-Man-(1→2)-α-D-Man-(1→2)-α-D-Man-(1→3)-[α-D-Man-(1→2)-α-D-Man-(1→3)-[α-D-Man-(1→2)-α-D-Man-(1→6)]-α-D-Man-(1→6)]-β-D-Man-(1→4)-β-D-GlcNAc-(1→4)-α-D-GlcNAc-diphosphodolichol [rough endoplasmic reticulum lumen]
   catalysed by: Alg9p [endoplasmic reticulum]
14. a dolichyl phosphate + UDP-α-D-glucose => a dolichyl β-D-glucosyl phosphate + UDP
   catalysed by: YPL227C [endoplasmic reticulum]
15. a dolichyl β-D-glucosyl phosphate => a dolichyl β-D-glucosyl phosphate [rough endoplasmic reticulum lumen]
16. α-D-Man-(1→2)-α-D-Man-(1→2)-α-D-Man-(1→3)-[α-D-Man-(1→2)-α-D-Man-(1→3)-[α-D-Man-(1→2)-α-D-Man-(1→6)]-α-D-Man-(1→6)]-β-D-Man-(1→4)-β-D-GlcNAc-(1→4)-α-D-GlcNAc-diphosphodolichol [rough endoplasmic reticulum lumen] + a dolichyl β-D-glucosyl phosphate [rough endoplasmic reticulum lumen] => H+ [rough endoplasmic reticulum lumen] + α-D-Glc-(1→3)-α-D-Man-(1→2)-α-D-Man-(1→2)-α-D-Man-(1→3)-[α-D-Man-(1→2)-α-D-Man-(1→3)-[α-D-Man-(1→2)-α-D-Man-(1→6)]-α-D-Man-(1→6)]-β-D-Man-(1→4)-β-D-GlcNAc-(1→4)-α-D-GlcNAc-diphosphodolichol [rough endoplasmic reticulum lumen] + a dolichyl phosphate [rough endoplasmic reticulum lumen]
   catalysed by: YOR002W [endoplasmic reticulum]
17. a dolichyl β-D-glucosyl phosphate [rough endoplasmic reticulum lumen] + α-D-Glc-(1→3)-α-D-Man-(1→2)-α-D-Man-(1→2)-α-D-Man-(1→3)-[α-D-Man-(1→2)-α-D-Man-(1→3)-[α-D-Man-(1→2)-α-D-Man-(1→6)]-α-D-Man-(1→6)]-β-D-Man-(1→4)-β-D-GlcNAc-(1→4)-α-D-GlcNAc-diphosphodolichol [rough endoplasmic reticulum lumen] => a dolichyl phosphate [rough endoplasmic reticulum lumen] + α-D-Glc-(1→3)-α-D-Glc-(1→3)-α-D-Man-(1→2)-α-D-Man-(1→2)-α-D-Man-(1→3)-[α-D-Man-(1→2)-α-D-Man-(1→3)-[α-D-Man-(1→2)-α-D-Man-(1→6)]-α-D-Man-(1→6)]-β-D-Man-(1→4)-β-D-GlcNAc-(1→4)-α-D-GlcNAc-diphosphodolichol [rough endoplasmic reticulum lumen] + H+ [rough endoplasmic reticulum lumen]
   catalysed by: YOR067C [endoplasmic reticulum]
18. α-D-Glc-(1→3)-α-D-Glc-(1→3)-α-D-Man-(1→2)-α-D-Man-(1→2)-α-D-Man-(1→3)-[α-D-Man-(1→2)-α-D-Man-(1→3)-[α-D-Man-(1→2)-α-D-Man-(1→6)]-α-D-Man-(1→6)]-β-D-Man-(1→4)-β-D-GlcNAc-(1→4)-α-D-GlcNAc-diphosphodolichol [rough endoplasmic reticulum lumen] + a dolichyl β-D-glucosyl phosphate [rough endoplasmic reticulum lumen] => H+ [rough endoplasmic reticulum lumen] + α-D-Glc-(1→2)-α-D-Glc-(1→3)-α-D-Glc-(1→3)-α-D-Man-(1→2)-α-D-Man-(1→2)-α-D-Man-(1→3)-[α-D-Man-(1→2)-α-D-Man-(1→3)-[α-D-Man-(1→2)-α-D-Man-(1→6)]-α-D-Man-(1→6)]-β-D-Man-(1→4)-β-D-GlcNAc-(1→4)-α-D-GlcNAc-diphosphodolichol [rough endoplasmic reticulum lumen] + a dolichyl phosphate [rough endoplasmic reticulum lumen]
   catalysed by: ALG10 [endoplasmic reticulum]
19. a [protein]-L-asparagine [rough endoplasmic reticulum lumen] + α-D-Glc-(1→2)-α-D-Glc-(1→3)-α-D-Glc-(1→3)-α-D-Man-(1→2)-α-D-Man-(1→2)-α-D-Man-(1→3)-[α-D-Man-(1→2)-α-D-Man-(1→3)-[α-D-Man-(1→2)-α-D-Man-(1→6)]-α-D-Man-(1→6)]-β-D-Man-(1→4)-β-D-GlcNAc-(1→4)-α-D-GlcNAc-diphosphodolichol [rough endoplasmic reticulum lumen] => Glc3Man9GlcNAc2-[protein] [rough endoplasmic reticulum lumen] + a dolichyl diphosphate [rough endoplasmic reticulum lumen] + H+ [rough endoplasmic reticulum lumen]
   catalysed by: oligosaccharyl transferase complex (YGL022W, YOR085W, YDL232W, YOR103C, YML019W, YEL002C, YJL002C, YGL226C-A, YMR149W)

Identifier: MANNOSYL-CHITO-DOLICHOL-BIOSYNTHESIS
